Carbocysteine
Rattus norvegicus, Comparative Toxicogenomics Database, MeSH D002233

Carbocysteine results in increased expression of protein:
- CXCL8, Tgfb1, Tnf (PMID 24998638)

Interactions in context:
- Carbocysteine inhibits the reaction [Smoke analog results in increased expression of CXCL8 protein] (PMID 24998638)
- Carbocysteine inhibits the reaction [Smoke analog results in increased expression of TNF protein] (PMID 24998638)
- Carbocysteine inhibits the reaction [Smoke analog results in increased expression of VEGFA protein] (PMID 24998638)

Effects on cell and tissue processes:
- Carbocysteine inhibits the reaction [Smoke analog results in decreased glutathione peroxidase activity], in Lung (PMID 24998638)
- Carbocysteine results in decreased glutathione peroxidase activity, in Lung (PMID 24998638)
- Carbocysteine inhibits the reaction [Smoke analog results in decreased superoxide dismutase activity], in Lung (PMID 24998638)
- Carbocysteine results in decreased superoxide dismutase activity, in Lung (PMID 24998638)
